Organism: Escherichia coli K-12 MG1655
Source: sRNATarBase 3

Repressed targets (1):
- sdhCDAB: mRNA target, target positions 342..381; sRNA positions 9..50

Small RNA: RyhB
Regulator gene: ncRNA
